A KEGG module

## Reaction steps
Step 1: L-Serine => O-Acetyl-L-serine. L-Serine + Acetyl-CoA <=> O-Acetyl-L-serine + CoA (R00586, EC 2.3.1.30); catalysed by serine O-acetyltransferase (cysE, K00640), serine O-acetyltransferase (cysE, K23304). Genes: Arabidopsis SERAT2;1, ATSERAT3;1, SERAT2;2, SERAT3;2, SERAT1;1; E. coli cysE.
Step 2: O-Acetyl-L-serine + Hydrogen sulfide => L-Cysteine. O-Acetyl-L-serine + Hydrogen sulfide <=> L-Cysteine + Acetate (R00897, EC 2.5.1.47, 2.5.1.65); catalysed by cysteine synthase (cysK, K01738), L-3-cyanoalanine synthase/ cysteine synthase (ATCYSC1, K13034), O-acetylhomoserine/O-acetylserine sulfhydrylase (MET17, K17069). Genes: budding yeast MCY1, MET17; Arabidopsis AT1G55880, OASB, CYSD1, OASA2, OASC, OASA1, CYSD2, DES1, CYSC1; E. coli cysK.

## Required orthologs, block by block
Step 1: serine O-acetyltransferase (cysE, K00640) or serine O-acetyltransferase (cysE, K23304)
Step 2: cysteine synthase (cysK, K01738) or L-3-cyanoalanine synthase/ cysteine synthase (ATCYSC1, K13034) or O-acetylhomoserine/O-acetylserine sulfhydrylase (MET17, K17069)

## Logical definition
(K00640,K23304) (K01738,K13034,K17069)

## Organisms with the complete set
* 7224 genomes: Bacteria 6864, Plants 181, Archaea 156, Protists 22, Fungi 1
* Including Arabidopsis thaliana (thale cress), Escherichia coli K-12 MG1655, Bacillus subtilis subsp. subtilis 168

Name of this module: Cysteine biosynthesis, serine => cysteine
KEGG module M00021
Class: Pathway modules > Amino acid metabolism > Cysteine and methionine metabolism

## Pathways
* Cysteine and methionine metabolism (map00270)
* Sulfur metabolism (map00920)
* Metabolic pathways (map01100)
* Biosynthesis of secondary metabolites (map01110)
* Carbon metabolism (map01200)
* Biosynthesis of amino acids (map01230)
* Sulfur cycle (map01320)
